Naftalofos (USAN/INN)
KEGG drug D05108
Also called: Maretin (TN)

## Properties
- Formula: C16H16NO6P
- Exact mass: 349.0715
- Mol weight: 349.27

## Efficacy
- Anthelmintic (veterinary)

## Comment
- Organophosphorous compound

## Cross-references
- CAS: 1491-41-4
- PubChem: 47206833
- LigandBox: D05108
- NIKKAJI: J206.696C
